Pathway figure: Two branches of the unfolded protein response
Paper: Spliced leader RNA silencing (SLS) - a programmed cell death pathway in Trypanosoma brucei that is induced upon ER stress. Shulamit Michaeli. Parasit Vectors. 2012;5:107-107. PMC3414811, Figure 2
Automatic matches of the figure's words to Homo sapiens gene names (unchecked): ATF6, XBP1, TRAF2, ATF4, EIF2A, BCL2

Caption: The two branches of the unfolded protein response. As a result of accumulation of misfolded proteins in the ER, the unfolded protein response is initiated. Three signal transduction pathways coordinate the pathway and require the dissociation of the ER chaperone BiP. The kinases are: PKR-like kinase (PERK). PERK activation sends both pro-and anti-apoptotic signals but its main function is translation attenuation via phosphorylation of eIF2α which reduces the ER load. ATF6 induces expression of chaperones like BiP, but also the apoptosis factor CHOP. IRE1 is activated and becomes an endonuclease that process the XBP1 mRNA. XBP1 protein is a transcription factor that drives the transcription of both pro- and anti-apoptotic genes. The delicate balance between the protective and destructive branches of the UPR determines if the cell will overcome the stress or will die via the PCD pathway.
